A KEGG ortholog group

Functional classification
* KEGG Orthology (KO) > Brite Hierarchies > Protein families: genetic information processing > Transcription factors
* Transcription factors > Prokaryotic type > Helix-turn-helix > TetR/AcrR family

Name of this ortholog: TetR/AcrR family transcriptional regulator, copper-responsive repressor
KEGG ortholog K22041
Symbol: comR

Genes in model organisms
* Escherichia coli K-12 MG1655: comR

Cross-references
* COG: COG1309

References
* Mermod M et al. The copper-inducible ComR (YcfQ) repressor regulates expression of ComC (YcfR), which affects copper permeability of the outer membrane of Escherichia coli. Biometals 25:33-43 (2012) doi:10.1007/s10534-011-9510-x
